Pathway figure: Biosynthetic scheme for production of reticuline from L-tyrosine
Paper: De novo production of the key branch point benzylisoquinoline alkaloid reticuline in yeast. Isis J. Trenchard, et al. Metab Eng. ;31:74-83. PMC4575844, F1

Caption: Biosynthetic scheme for production of reticuline from L-tyrosine. (A) Engineered yeast aromatic amino acid synthesis for the production of BIA precursors L-tyrosine and 4-hydroxyphenylacetylaldehyde (4-HPAA). (B) Engineered biosynthetic pathway from L-tyrosine to reticuline. Enzymes labeled in black indicate unmodified yeast enzymes, red indicate modified yeast enzymes, blue indicate heterologous enzymes. Compounds labeled in green represent the connection between yeast central metabolism and BIA biosynthesis. PPP, pentose phosphate pathway; PEP, phosphoenolpyruvate; E4P, erythrose 4-phosphate; DAHP, 3-deoxy-D-arabino-heptulosonate-7-phosphate; EPSP, 5-enolpyruvateshikimate 3-phosphate; 4-HPP, 4-hydroxyphenylpyruvate; 4-HPAA, 4-hydroxyphenylacetylaldehyde; TyrH, tyrosine hydroxylase; DODC, DOPA decarboxylase; NCS, norcoclaurine synthase; 6OMT, 6-O-methyltransferase; CNMT, coclaurine-N-methyltransferase; CYP80B1, N-methylcoclaurine 3’-hydroxylase; CPR, cytochrome P450 NADPH-reductase; 4’OMT, 3’hydroxy-N-methylcoclaurine 4’-O-methyltransferase.
